Possible Homo sapiens genes, matched automatically to the figure's text: IDI1, KLHL27, MVD

Caption: Synthesis of the C5 isoprenoid precursors IPP and DMAPP. The plastidial MEP pathway from plants and eubacteria (shown in top diagram) leads to the production of both IPP and DMAPP (indicated in inset dashed-line box). A possible source of CDP-ME from the pentose phosphate pathway is also suggested. The MVA pathway from metazoa and fungi and a variation of the pathway found in archaea leading to the formation of IPP are illustrated in bottom diagram adapted from . HMG-CoA can also be obtained from branched-chain amino acid leucine via 3-methylglutaconyl CoA. IPP and DMAPP can be interconverted by IDI-1 or IDI-2. Adapted and reprinted with permission from Reference . Copyright 2008 Springer.
Paper: MECHANISTIC ASPECTS OF CAROTENOID BIOSYNTHESIS. Alexander R. Moise, et al. Chem Rev. ;114(1):164-193. PMC3898671, F2
Pathway figure: Synthesis of the C5 isoprenoid precursors IPP and DMAPP
